Relations of Homo sapiens EHHADH in Recon X, through Pathway Commons
The pairs below are inferred automatically from reactions and complexes. Any citations are for those, not for the pair itself.

EHHADH catalyses a step that follows the step catalysed by ABCD1 [PMID 17039367, 18854420]; ABCD2 [PMID 17039367, 18854420]; ABCD3 [PMID 1679347, 7487879, 8188243, 11356164, 11591435, 12814641 and 1 more]; ACAT2 [PMID 1679347, 7487879, 8188243, 11108725, 11591435, 12814641 and 1 more]; ACOT2 [PMID 1679347, 7487879, 8188243, 10092594, 10944470, 11591435 and 2 more]; ACOT4 [PMID 1679347, 7487879, 8188243, 9153233, 10092594, 10578051 and 12 more]; ACOT8 [PMID 1121274, 1679347, 3746130, 6378901, 7487879, 8188243 and 16 more]; ACSL1 [PMID 1679347, 7487879, 8188243, 9784915, 10479480, 10675551 and 6 more]; ACSL3 [PMID 1679347, 7487879, 8188243, 9784915, 10479480, 10675551 and 6 more]; ACSL4 [PMID 1679347, 7487879, 8188243, 9784915, 10479480, 10675551 and 6 more]; ACSL5 [PMID 1679347, 7487879, 8188243, 9784915, 10479480, 10675551 and 6 more]; ALDOB [PMID 1679347, 1735445, 1988962, 2355017, 6361812, 7487879 and 5 more]; ALDOC [PMID 1679347, 1735445, 1988962, 2355017, 6361812, 7487879 and 5 more]; BAAT [PMID 1679347, 7487879, 8188243, 9153233, 10092594, 10578051 and 12 more]; CRAT [PMID 1679347, 7487879, 7654220, 7829107, 8188243, 11591435 and 3 more]; CROT [PMID 2005, 1679347, 7487879, 7829107, 8188243, 11356164 and 6 more]; GNPAT [PMID 1679347, 7487879, 8188243, 9459311, 11591435, 12814641 and 1 more]; HSD17B4 [PMID 486181, 1651711, 6798973, 8902629, 9089413, 11124748 and 3 more]; IDH1 [PMID 1679347, 1735445, 1988962, 2355017, 6361812, 7487879 and 5 more]; IDH2 [PMID 1679347, 1735445, 1988962, 2355017, 6361812, 7487879 and 5 more]; ITPA [PMID 1679347, 1735445, 1988962, 2355017, 6361812, 7487879 and 5 more]; SCP2 [PMID 1679347, 7487879, 8188243, 10706581, 11591435, 12814641 and 1 more]; SLC27A2 [PMID 1679347, 7487879, 8188243, 9784915, 10198260, 10479480 and 7 more]; TUBA8 [PMID 11124748].
EHHADH catalyses a step that precedes the step catalysed by ABCD1 [PMID 17039367, 18854420]; ACAA1 [PMID 486181, 1651711, 1679347, 6766863, 6798973, 7487879 and 25 more]; ACAT2 [PMID 1679347, 7487879, 8188243, 11108725, 11591435, 12814641 and 1 more]; ACOT2 [PMID 10092594, 10944470]; ACOT4 [PMID 1679347, 7487879, 8188243, 9153233, 10092594, 10578051 and 6 more]; ACOT8 [PMID 1121274, 1679347, 3746130, 6378901, 7487879, 8188243 and 10 more]; ACOX1 [PMID 7775433, 7876265, 8159712, 10407780, 11411544, 17458872 and 2 more]; ACOX2 [PMID 7775433, 10407780]; ACOX3 [PMID 7775433, 10407780]; ALDOB [PMID 1735445, 1988962, 2355017, 6361812, 7892212]; ALDOC [PMID 1735445, 1988962, 2355017, 6361812, 7892212]; BAAT [PMID 1679347, 7487879, 8188243, 9153233, 10092594, 10578051 and 6 more]; CAT [PMID 1679347, 7487879, 8188243, 8769411, 11591435, 12814641 and 5 more]; CRAT [PMID 1679347, 7487879, 7654220, 7829107, 8188243, 11591435 and 3 more]; CROT [PMID 1679347, 7487879, 7829107, 8188243, 11591435, 12814641 and 2 more]; HSD17B4 [PMID 486181, 1651711, 6798973, 7876265, 8902629, 9089413 and 5 more]; IDH1 [PMID 1735445, 1988962, 2355017, 6361812, 7892212]; IDH2 [PMID 1735445, 1988962, 2355017, 6361812, 7892212]; SCP2 [PMID 1679347, 1703300, 7487879, 8188243, 10706581, 11591435 and 4 more]; TUBA8 [PMID 7876265, 11411544, 20558530].
EHHADH controls consumption of (15Z)-tetracosenoyl-CoA; (4Z,7Z,10Z,13Z,16Z)-docosapentaenoyl-CoA; (4Z,7Z,10Z,13Z,16Z,19Z)-docosahexaenoyl-CoA; (5Z,8Z,11Z,14Z,17Z)-icosapentaenoyl-CoA; (6Z,9Z,12Z,15Z)-octadecatetraenoyl-CoA; (6Z,9Z,12Z,15Z,18Z)-tetracosapentaenoyl-CoA; (6Z,9Z,12Z,15Z,18Z,21Z)-tetracosahexaenoyl-CoA; (9Z,12Z,15Z,18Z)-tetracosatetraenoyl-CoA; (9Z,12Z,15Z,18Z,21Z)-Tetracosaheptaenoyl-CoA; coenzyme A(4-) [PMID 1679347, 7487879, 8188243, 11591435, 12814641, 15599942]; gamma-linolenoyl-CoA(4-); hexacosanoyl-CoA; icosanoyl-CoA; palmitoyl-CoA(4-); pristanoyl-CoA [PMID 1679347, 7487879, 8188243, 11591435, 12814641, 15599942]; stearoyl-CoA(4-); tetracosanoyl-CoA.
EHHADH controls production of (4Z,7Z,10Z,13Z,16Z)-docosapentaenoyl-CoA; (4Z,7Z,10Z,13Z,16Z,19Z)-docosahexaenoyl-CoA; (5Z,8Z,11Z,14Z,17Z)-icosapentaenoyl-CoA; (6Z,9Z,12Z,15Z)-octadecatetraenoyl-CoA; (7Z,10Z,13Z,16Z,19Z)-docosapentaenoyl-CoA; acetyl-CoA(4-) [PMID 1679347, 7487879, 8188243, 11591435, 12814641, 15599942]; arachidonoyl-CoA(4-); gamma-linolenoyl-CoA(4-); hydrogen peroxide [PMID 1679347, 7487879, 8188243, 11591435, 12814641, 15599942]; icosanoyl-CoA; octanoyl-CoA(4-); palmitoyl-CoA(4-); propionyl-CoA(4-) [PMID 1679347, 7487879, 8188243, 11591435, 12814641, 15599942]; stearoyl-CoA(4-); tetracosanoyl-CoA.
EHHADH is in a complex with ACAA1; ACOX1; ACOX3; HSD17B4.